# TRIML1
Type: protein
Organism: Homo sapiens
Identifier: Q8N9V2
Protein name: Probable E3 ubiquitin-protein ligase TRIML1

Curated causal relations that act on it:
Ub:E2 (complex: E2 conjugating enzyme, Ubiquitin) up-regulates the activity of TRIML1 by ubiquitination.
  Evidence (PMID 34199813; Homo sapiens): The ubiquitination process is mediated sequentially by three classes of enzymes consisting of a Ub-activating enzyme E1, a Ub-conjugating enzyme E2, and a Ub ligase E3. Ub is first activated by E1 in an adenosine 5′-triphosphate (ATP)-dependent manner t